# Apoc2, apolipoprotein C-II (Rattus norvegicus)

Lipid-related gene in the LIPID MAPS Proteome Database (LMP013093). Gene ID 292697. UniProt G3V8D4.

Synonyms: RGD1560725;
Alternate names: apolipoprotein C-II; apolipoprotein C2;
Map Location: 1q21
Summary: cofactor and activator of lipoprotein lipase; crucial for the hydrolysis of triacylglycerols and very-low-density lipoproteins; mRNA found mainly in the liver [RGD, Feb 2006]
Reactome pathways: Chylomicron-mediated lipid transport; Disease; Diseases associated with visual transduction; HDL-mediated lipid transport; Lipid digestion, mobilization, and transport; Lipoprotein metabolism; Metabolism; Metabolism of lipids and lipoproteins; Retinoid metabolism and transport; Signal Transduction; Visual phototransduction
GO function: enzyme activator activity (IEA)
GO process: lipid metabolic process (IEA); lipid transport (IEA); lipoprotein transport (IDA); response to drug (IEP)
GO component: chylomicron (IEA)
Domains: ApoC-II domain; Apolipoprotein C-II